TACR2
Organism: Homo sapiens
Protein name: Substance-K receptor

Ligands in cell-cell communication lists:
TAC1 (Protachykinin-1): listed by Baccin 2019 (via LIANA), CellChatDB (via LIANA), CellChatDB v2, CellPhoneDB v5, CellTalkDB, Cellinker (via LIANA), ConnectomeDB2025, Guide to Pharmacology (via LIANA), HPMR (via LIANA), LIANA consensus, LRdb, NicheNet v1, NicheNet v2, OmniPath ligrecextra, Pavlicev 2017, Ramilowski 2015, connectomeDB2020, iTALK; TAC signalling; secreted signaling; KEGG: hsa04080; Signaling by Tachykinins; ligand-receptor; secreted ligand; literature supported; stimulation; PMID 12954451, 7961636, 11786503, 9190866, 7682062, 11137709, 10189055, 23597562, 7534932, 35882833, 8925404
TAC3 (Tachykinin-3): listed by Baccin 2019 (via LIANA), CellPhoneDB v5, CellTalkDB, Cellinker (via LIANA), ConnectomeDB2025, Guide to Pharmacology (via LIANA), LIANA consensus, LRdb, NicheNet v1, NicheNet v2, OmniPath ligrecextra, Pavlicev 2017, Ramilowski 2015, connectomeDB2020, iTALK; Signaling by Tachykinins; ligand-receptor; secreted ligand; literature supported; stimulation; PMID 8925404, 10189055, 9190866, 7682062, 7961636
TAC4 (Tachykinin-4): listed by CellTalkDB, Cellinker (via LIANA), ConnectomeDB2025, LIANA consensus, LRdb, NicheNet v1, NicheNet v2, OmniPath ligrecextra, Ramilowski 2015, connectomeDB2020, iTALK; secreted ligand; literature supported; PMID 11786503
AGT (Angiotensinogen): listed by NicheNet v1; predicted
ANXA1 (Annexin A1): listed by NicheNet v1; predicted
APP (Amyloid-beta precursor protein): listed by NicheNet v1; predicted
AVP (Vasopressin-neurophysin 2-copeptin): listed by NicheNet v1; predicted
CCK (Cholecystokinin): listed by NicheNet v1; predicted
EDN1 (Endothelin-1): listed by NicheNet v1; predicted
EDN2 (Endothelin-2): listed by NicheNet v1; predicted
EDN3 (Endothelin-3): listed by NicheNet v1; predicted
F2 (Prothrombin): listed by NicheNet v1; predicted
GAST (Gastrin): listed by NicheNet v1; predicted
GCG (Pro-glucagon): listed by NicheNet v1; predicted
GHRL (Appetite-regulating hormone): listed by NicheNet v1; predicted
GNRH1 (Progonadoliberin-1): listed by NicheNet v1; predicted
GRP (Gastrin-releasing peptide): listed by NicheNet v1; predicted
HCRT (Hypocretin neuropeptide precursor): listed by NicheNet v1; predicted
KISS1 (Metastasis-suppressor KiSS-1): listed by NicheNet v1; predicted
KNG1 (Kininogen-1): listed by NicheNet v1; predicted
NMB (Neuromedin-B): listed by NicheNet v1; predicted
NMS (Neuromedin-S): listed by NicheNet v1; predicted
NMU (Neuromedin-U): listed by NicheNet v1; predicted
NPFF (Pro-FMRFamide-related neuropeptide FF): listed by NicheNet v1; predicted
NPS (Neuropeptide S): listed by NicheNet v1; predicted
NTS (Neurotensin/neuromedin N): listed by NicheNet v1; predicted
OXT (Oxytocin-neurophysin 1 proprotein): listed by NicheNet v1; predicted
PMCH (Pro-MCH): listed by NicheNet v1; predicted
PROK1 (Prokineticin-1): listed by NicheNet v1; predicted
PROK2 (Prokineticin-2): listed by NicheNet v1; predicted
QRFP (Orexigenic neuropeptide QRFP): listed by NicheNet v1; predicted
SAA1 (Serum amyloid A-1 protein): listed by NicheNet v1; predicted
TRH (Pro-thyrotropin-releasing hormone): listed by NicheNet v1; predicted
UTS2 (Urotensin-2): listed by NicheNet v1; predicted
UTS2B (Urotensin-2B): listed by NicheNet v1; predicted
XCL1 (Lymphotactin): listed by NicheNet v1; predicted
XCL2 (Cytokine SCM-1 beta): listed by NicheNet v1; predicted